Usp5: innate immunity interactions
Curated in InnateDB. Organism: Mus musculus.

Eed physically associates with Usp5 (physical association). coimmunoprecipitation, stem cell, embryo, PMID 24457600